MNXR113391: [(1R)-2,2,3-trimethyl-5-oxocyclopent-3-enyl]acetate:CoA ligase (AMP-forming)

Reaction: diphosphate + AMP + [(1R)-2,2,3-trimethyl-5-oxocyclopent-3-enyl]acetyl-CoA = ATP + CoA + [(1R)-2,2,3-trimethyl-5-oxocyclopent-3-en-1-yl]acetate
Mass and charge balanced.
Compounds:
- diphosphate (MNXM11; chebi:33019), HO7P2, charge -3, SMILES [H]OP(=O)([O-])OP(=O)([O-])[O-]
- AMP (MNXM728294; chebi:456215), C10H12N5O7P, charge -2, SMILES NC1=NC=NC2=C1N=CN2[C@@H]1O[C@H](COP(=O)([O-])[O-])[C@@H](O)[C@H]1O
- [(1R)-2,2,3-trimethyl-5-oxocyclopent-3-enyl]acetyl-CoA (MNXM731573; chebi:64784), C31H44N7O18P3S, charge -4, SMILES CC1=CC(=O)[C@H](CC(=O)SCCNC(=O)CCNC(=O)[C@H](O)C(C)(C)COP(=O)([O-])OP(=O)([O-])OC[C@H]2O[C@@H](N3C=NC4=C3N=CN=C4N)[C@H](O)[C@@H]2OP(=O)([O-])[O-])C1(C)C
- ATP (MNXM3; chebi:30616), C10H12N5O13P3, charge -4, SMILES NC1=NC=NC2=C1N=CN2[C@@H]1O[C@H](COP(=O)([O-])OP(=O)([O-])OP(=O)([O-])[O-])[C@@H](O)[C@H]1O
- CoA (MNXM727276; chebi:57287), C21H32N7O16P3S, charge -4, SMILES CC(C)(COP(=O)([O-])OP(=O)([O-])OC[C@H]1O[C@@H](N2C=NC3=C2N=CN=C3N)[C@H](O)[C@@H]1OP(=O)([O-])[O-])[C@@H](O)C(=O)NCCC(=O)NCCS
- [(1R)-2,2,3-trimethyl-5-oxocyclopent-3-en-1-yl]acetate (MNXM731571; chebi:64815), C10H13O3, charge -1, SMILES CC1=CC(=O)[C@H](CC(=O)[O-])C1(C)C
EC numbers: 6.2.1.-; 6.2.1.38 ((2,2,3-trimethyl-5-oxocyclopent-3-enyl)acetyl-CoA synthase)

The same reaction in each source database:
- KEGG R10003 ([(1R)-2,2,3-trimethyl-5-oxocyclopent-3-enyl]acetate:CoA ligase (AMP-forming)): [(1R)-2,2,3-Trimethyl-5-oxocyclopent-3-enyl]acetate + ATP + CoA <=> AMP + Diphosphate + [(1R)-2,2,3-Trimethyl-5-oxocyclopent-3-enyl]acetyl-CoA
- MetaCyc R545-RXN: [(1R)-2,2,3-trimethyl-5-oxocyclopent-3-en-1-yl]acetate + ATP + coenzyme A => [(1R)-2,2,3-trimethyl-5-oxocyclopent-3-enyl]acetyl-CoA + AMP + diphosphate
- Rhea 33419: [(1R)-2,2,3-trimethyl-5-oxocyclopent-3-en-1-yl]acetate + ATP + CoA = [(1R)-2,2,3-trimethyl-5-oxocyclopent-3-enyl]acetyl-CoA + AMP + diphosphate
- ModelSEED rxn20741 ((4,5,5-trimethyl-2-oxocyclopent-3-enyl)acetyl-CoA synthase; R545-RXN.c; [(1R)-2,2,3-trimethyl-5-oxocyclopent-3-enyl]acetate:CoA ligase (AMP-forming)): ATP + CoA + 2-Oxo-delta3-4,5,5-trimethylcyclopentenylacetate = PPi + AMP + H+ + 2-Oxo-delta3-4,5,5-trimethylcyclopentenylacetyl-CoA
